At high sterol levels, the sterol binds to Loop 1 and induces conformational changes in SCAP, thereby increasing its affinity for INSIG
Role of the Sterol Regulatory Element Binding Protein Pathway in Tumorigenesis. Tao Jiang, et al. Front Oncol. 2020;10:1788. PMC7506081, F1

(A) At high sterol levels, the sterol binds to Loop 1 and induces conformational changes in SCAP, thereby increasing its affinity for INSIG. Then, binding of SCAP and INSIG triggers a second conformational changes in SACP, leading to the dissociation of Loop1 and Loop7. This conformation prevents COPII from binding to SCAP. In addition, sterol is combined with INSIG to keep the stability of INSIG. These interactions help the INSIG/SCAP/SREBP complex to be preserved on the ER membrane. (B) In a sterol-deprived environment, the reduction of sterol leads to ubiquitination and rapid degradation of INSIG. This gives the SCAP/SREBP complex an opportunity to escape ER. Deprivation of sterols also triggers conformational changes that enable Loop1 to bind to Loop7, which allows SCAP to bind to COPII. Then, COPII transports the complex to the Golgi apparatus via vesicles. (C) When in the Golgi, SREBP will be continuously cleaved by S1P and S2P proteases, ultimately releasing the N-terminal active domain. This active part enters the nucleus and binds to numerous target genes of SREBP, leading to downstream effects.
